Kinetic measurements of one enzymatic reaction
Neurospora crassa: hercynylcysteine S-oxide lyase (EC 4.4.1.36), egt-2 (A7UX13). Source: Bioinformatic and biochemical characterizations of C-S bond formation and cleavage enzymes in the fungus Neurospora crassa ergothioneine biosynthetic pathway (PMID 25275953).
  - forward direction; cofactor Pyridoxal phosphate; recombinant; pH 8, 25 °C; Km(S-(Hercyn-2-yl)-L-cysteine S-oxide) 0.0001947 ± 9.8e-06 M, concentration(unknown compound) 1.25e-08 M, concentration(S-(Hercyn-2-yl)-L-cysteine S-oxide) 0 to 0.001 M, kcat 11.41 ± 0.2033 s^-1

Reaction: Reduced acceptor + S-(Hercyn-2-yl)-L-cysteine S-oxide <-> Pyruvate + NH3 + Acceptor + Ergothioneine (SABIO-RK)